A KEGG ortholog group

## Reactions catalysed
* (3R)-Citramalyl-CoA <=> Acetyl-CoA + Pyruvate (R10674)

## Functional classification
* KEGG Orthology (KO) > Not Included in Pathway or Brite > Unclassified: metabolism > Enzymes with EC numbers
* Enzymes > 4. Lyases > 4.1  Carbon-carbon lyases > 4.1.3  Oxo-acid-lyases > 4.1.3.46  this ortholog

The ortholog described above: (R)-citramalyl-CoA lyase
KEGG ortholog K18314
Symbol: ccl
EC: 4.1.3.46

## Cross-references
* COG: COG0119
* GO: 0044101

## References
* Friedmann S et al. Properties of R-citramalyl-coenzyme A lyase and its role in the autotrophic 3-hydroxypropionate cycle of Chloroflexus aurantiacus. J Bacteriol 189:2906-14 (2007) doi:10.1128/JB.01620-06
